Water Pollutants, Chemical
Tigriopus japonicus, Comparative Toxicogenomics Database, MeSH D014874

Water Pollutants, Chemical results in increased expression of mRNA:
- CYP20A1 (PMID 28088650)
